Pathway figure: A microbial TRP-like polycystic-kidney-disease-related ion channel gene
Paper: A microbial TRP-like polycystic-kidney-disease-related ion channel gene. Christopher P. Palmer, et al. Biochem J. 2005 Apr 1;387(Pt 1):211-219. PMC1134949, F5

Caption: pkd2 is localized to the Golgi membrane and also to the plasma membrane in a complex with rho1, which is present at the elongating cell tip in a complex with glucan synthase. Activation of pkd2 possibly results in Ca2+ entry. Upon Ca2+ entry, rho1 may be activated by the action of a GEF/GAP switch that has been shown to modulate/interact with rho1. Additionally, attachment of rho1 to the plasma membrane requires the activity of a geranylgeranyl transferase which has been suggested to be Ca2+-regulated. Modulation of rho1 affects the glucan synthase enzyme which is responsible for β-glucan synthesis in the cell wall. Alteration of glucan synthase activity causes changes in cell growth, shape and polarization of cell wall synthesis.
